GABBR2: pathway-derived functional interactions
Reactome functional interaction network. Organism: Homo sapiens.

GABBR2 acts on [catalysis, same complex, shared input] GNB1, GNG2, KCNJ10, KCNJ12, KCNJ15, KCNJ16, KCNJ2, KCNJ3, KCNJ4, KCNJ5, KCNJ6, KCNJ9.
GABBR2 acts on and is acted on by [catalysis, same complex, shared input] GABBR1.
GABBR2 is functionally linked, without direction, to [same complex, shared input] GNAI1, GNAI2, GNAI3, GNAT3.
GABBR2 is inhibited by (-) [inhibition] GPSM1, GPSM3.